Organism: Homo sapiens

Complexes listed under this subunit:
1. [this subunit] x2 [PDB; PDB:7hhh, PDB:7hg9, PDB:7hgy, PDB:7hhk, PDB:7hha, PDB:7hgt, PDB:3eae, PDB:9grs]

Subunit: HDGFL2